N-acetylmuramate degradation in Bacillus cereus (strain 03BB102)

Class: Amino-sugar metabolism

Member: N-acetylmuramic acid 6-phosphate etherase, gene murQ (BCA_0885), UniProt C1EYT0, EC 4.2.1.126
  N-acetyl-D-muramate 6-phosphate + H2O = N-acetyl-D-glucosamine 6-phosphate + (R)-lactate [RHEA:26410]
  Evidence for the pathway: by sequence model
